The P53 mutation‐induced WNT signaling pathway mediates the NLRP 3‐IL‐1 B axis in TAMs to promote systemic inflammation and tumor metastasis in the whole body
Molecular Mechanism of NLRP3 Inflammasome in Inflammatory Diseases and Tumors. Le‐Lan Gong, et al. Immun Inflamm Dis. 2025 Jul;13(7). PMC12267885, F3

(A) The P53 mutation‐induced WNT signaling pathway mediates the NLRP 3‐IL‐1 β axis in TAMs to promote systemic inflammation and tumor metastasis in the whole body. In primary and metastatic breast tumors, the NLRP3 inflammasome suppresses NK cell activity, releases GSDMD n‐terminal fragments, promoting the maturation and secretion of cytokines IL‐18 and IL‐1 β to, leading to pyroptosis. Overexpressed IL‐1 signaling pathway drives the accumulation of MDSCs and promotes tumors. IL‐1 β also inhibited the antitumor efficacy of the chemotherapeutic agent 5‐FU in CRC. (B) NLRP 3 mediates IL‐18 production and increases NK cell tumoricidal activity, which inhibits metastatic able CA‐CRC tumor cells. NLRP 3 also exhibits a tumoricidal activity against metastatic colon tumor cells in the mouse liver by driving T cell responses via IL‐1β

Possible Homo sapiens genes, matched automatically to the figure's text: TMEM176B, MEG3, GSDMD, ULK1
